1,4-dihydroxy-2-naphthoate biosynthesis in Mycobacterium tuberculosis (strain F11)

Class: Quinol/quinone metabolism

Sub-pathway: 1,4-dihydroxy-2-naphthoate from chorismate
Step 2 of 7: 2-succinyl-5-enolpyruvyl-6-hydroxy-3-cyclohexene-1-carboxylate synthase, gene menD (TBFG_10565), UniProt A1QNY1, EC 2.2.1.9
  isochorismate + 2-oxoglutarate + H(+) = 5-enolpyruvoyl-6-hydroxy-2-succinyl-cyclohex-3-ene-1-carboxylate + CO2 [RHEA:25593]
  Cofactors: Mg(2+), Mn(2+), thiamine diphosphate
  Function: Catalyzes the thiamine diphosphate-dependent decarboxylation of 2-oxoglutarate and the subsequent addition of the resulting succinic semialdehyde-thiamine pyrophosphate anion to isochorismate to yield 2-succinyl-5-enolpyruvyl-6-hydroxy-3-cyclohexene-1-carboxylate (SEPHCHC).
  Evidence for the pathway: by sequence model
